Ortholog: dedicator of cytokinesis protein 2
KEGG ortholog K12367
Symbol: DOCK2

Pathways
* Chemokine signaling pathway (map04062)

Diseases
* Combined immunodeficiency (H00093)

Functional classification
* KEGG Orthology (KO) > Brite Hierarchies > Protein families: genetic information processing > Membrane trafficking
* Membrane trafficking > Others > Rho GTPase associated proteins > Rho guanine nucleotide exchange factors (GEFs)

Genes in model organisms
* Homo sapiens (human): DOCK2
* Mus musculus (house mouse): Dock2
* Rattus norvegicus (rat): Dock2
* Danio rerio (zebrafish): dock2

Cross-references
* GO: 0005085 0005096

References
* Fukui Y et al. Haematopoietic cell-specific CDM family protein DOCK2 is essential for lymphocyte migration. Nature 412:826-31 (2001) doi:10.1038/35090591
* Sanui T et al. DOCK2 regulates Rac activation and cytoskeletal reorganization through interaction with ELMO1. Blood 102:2948-50 (2003) doi:10.1182/blood-2003-01-0173
